Reaction: alpha-D-glucose-1,6-biphosphate (MNXM1102143) + ADP (MNXM40333) = alpha-D-glucose 1-phosphate (MNXM1364214) + ATP (MNXM3)
Not balanced or not checked.
Compounds:
- alpha-D-glucose-1,6-biphosphate (MNXM1102143; seedM:cpd00907)
- ADP (MNXM40333; chebi:456216), C10H12N5O10P2, charge -3, SMILES NC1=NC=NC2=C1N=CN2[C@@H]1O[C@H](COP(=O)([O-])OP(=O)([O-])[O-])[C@@H](O)[C@H]1O
- alpha-D-glucose 1-phosphate (MNXM1364214; chebi:58601), C6H11O9P, charge -2, SMILES O=P([O-])([O-])O[C@H]1O[C@H](CO)[C@@H](O)[C@H](O)[C@H]1O
- ATP (MNXM3; chebi:30616), C10H12N5O13P3, charge -4, SMILES NC1=NC=NC2=C1N=CN2[C@@H]1O[C@H](COP(=O)([O-])OP(=O)([O-])OP(=O)([O-])[O-])[C@@H](O)[C@H]1O

The same reaction in each source database:
- ModelSEED: ATP + H+ + Glucose-1-phosphate = ADP + alpha-D-glucose-1,6-biphosphate

Names: ATP:D-glucose-1-phosphate 6-phosphotransferase; ATP:alpha-D-glucose-1-phosphate 6-phosphotransferase; R00949; glucose-phosphate kinase; phosphoglucokinase; phosphoglucokinase (phosphorylating)
EC numbers: 2.7.1.10 (phosphoglucokinase)
Source identifiers: ModelSEED rxn00696
MetaNetX MNXR189103
